An enzyme class
Reactions measured:
- H2O + D-Val-Leu-Lys-p-nitroanilide <-> 4-Nitroaniline + D-Val-Leu-Lys
- H2O + N-Ethoxycarbonyl-D-phenylalanyl-L-prolyl-alpha-azalysine p-nitrophenyl ester <-> p-Nitrophenol + N-Ethoxycarbonyl-D-phenylalanyl-L-prolyl-alpha-azalysine
- H2O + tert-Butyloxycarbonyl-Glu-Lys-Lys-7-amino-4-methylcoumarin <-> tert-Butyloxycarbonyl-Glu-Lys-Lys + 7-Amino-4-methylcoumarin

EC 3.4.21.7, plasmin (SABIO-RK enzyme)
Other names: fibrinase; fibrinolysin; actase; serum tryptase; thrombolysin
Class: Hydrolases > Acting on peptide bonds (peptide hydrolases) > Serine endopeptidases